Organism: Bifidobacterium longum NCC2705
Source: RegPrecise 3
Regulator type: Transcription factor
Regulation mode: repressor
Size: 2 genes in 2 operons
Method: comparative genomics reconstruction; positions are relative to the first gene's start codon

Regulated operons:
Operon czcD
  Site: AAATGAGAAGCGGTTTCAACT at -42 (score 5.4)
  czcD (BL1309): Cobalt-zinc-cadmium resistance protein CzcD
Operon znuA
  Site: AAATGATAATAATTCTCAATA at -112 (score 6.1)
  znuA (BL1126): Zinc ABC transporter, periplasmic-binding protein ZnuA

Regulon: Zur regulon
Biological process: Zinc homeostasis
Effector: Zinc ion, (Zn2+)
Regulator family: FUR
Regulator locus tag: BL1128
Regulog: Zur - Bifidobacteriaceae
